Reaction: PaoD + MocA <-> Enzyme-ligand complex (SABIO-RK)

Escherichia coli: molybdenum cofactor cytidylyltransferase (EC 2.7.7.76), paoD (P77183), mocA (Q46810). Source: Molybdopterin dinucleotide biosynthesis in Escherichia coli: identification of amino acid residues of molybdopterin dinucleotide transferases that determine specificity for binding of guanine or cytosine nucleotides (PMID 21081498).
  PaoD + MocA => Enzyme-ligand complex